L-galactonate transporter (yjjL, b4356, UniProt P39398)

Organism: Escherichia coli K-12 MG1655
Location: Cell inner membrane; Multi-pass membrane protein
General function: Involved in transmembrane transport
Specific function: Responsible for the transport of L-galactonate from the periplasm across the inner membrane (Probable). Is essential for growth on L-galactonate as the sole carbon source

Pathways
hexuronide and hexuronate degradation (PW000834)

Metabolites
D-Galactonate; Hydrogen ion; L-Galactonate

Gene Ontology
Process: establishment of localization; transmembrane transport; transport

References
PMID 9278503, PMID 7610040, PMID 15919996, PMID 16738553, PMID 17088549